Riboflavin
Cricetulus griseus, Comparative Toxicogenomics Database, MeSH D012256

Interactions in context:
- Riboflavin promotes the reaction [Chromates results in decreased activity of GSR protein] (PMID 2553247)
- Riboflavin promotes the reaction [sodium chromate(VI) results in decreased activity of GSR protein] (PMID 1935852)
